FabR regulon
Proteus mirabilis HI4320, RegPrecise 3

Biological process: Fatty acid biosynthesis
Effector: Unsaturated acyl-ACP; Unsaturated acyl-CoA
Regulator family: TetR
Regulator locus tag: PMI3243
Regulog: FabR - Enterobacteriales
Regulator type: Transcription factor
Regulation mode: repressor
Size: 3 genes in 3 operons
Method: comparative genomics reconstruction; positions are relative to the first gene's start codon

Regulated operons:
- fabB. Site: AGCGTACAAGTGTACGCT at -71 (score 6.6). Genes: fabB (PMI1795): 3-oxoacyl-[acyl-carrier-protein] synthase I.
- fabA. Site: AGCGTACAAGTGTAAGCT at -56 (score 6.5). Genes: fabA (PMI0782): 3-hydroxydecanoyl-[acyl-carrier-protein] dehydratase.
- lcfH. Site: AGCGAACAGGTGTAAGCT at -92 (score 6.1). Genes: lcfH (PMI2081): putative long-chain-fatty-acid--CoA ligase.
